A biochemical reaction

Equation:
ATP + H2O + Tungstate <=> ADP + Orthophosphate + Tungstate

Compounds:
- H2O (C00001, H2O)
- ATP (C00002, C10H16N5O13P3)
- ADP (C00008, C10H15N5O10P2)
- Orthophosphate (C00009, H3PO4)
- Tungstate (C20679, WH2O4)

Substrate-product pairs:
- ATP / ADP (RC00002)

This reaction is ATP phosphohydrolase (ABC-type, tungstate-importing).
KEGG reaction R10531

Enzymes:
- ABC-type tungstate transporter (EC 7.3.2.6)

Orthologs:
- tungstate transport system ATP-binding protein (tupC, vupC, K06857)
- molybdate/tungstate transport system ATP-binding protein (wtpC, K15497)

Cross-references:
- RHEA: 35030
